Automatic matches of the figure's words to Homo sapiens gene names (unchecked): CDH1, FZR1, AKT1, AKT2, AKT3, CTNNB1, STAG1, TAFAZZIN, WWTR1, YAP1, TGFBR1, TGFBR2, TGFBR3, CDH10, CDH11, CDH12, CDH13, CDH15, CDH16, CDH17, CDH18, CDH19, CDH2, CDH20, CDH22, CDH24, CDH3, CDH4, CDH5, CDH6, CDH7, CDH8, CDH9, ACTA1

Caption: Bioactive compounds of S. miltiorrhiza involved in EMT regulation. Tan IIA, LUT, Sal A, and Sal B modulate various signaling pathways, including the NF-κB signaling pathway, VEGF signaling pathway, β-catenin signaling pathway, and PI3K/Akt signaling pathway, and they upregulate E-cadherin and downregulate N-cadherin, α-SMA, vimentin, and fibronectin.
Paper: Salvia miltiorrhiza in cancer: Potential role in regulating MicroRNAs and epigenetic enzymes. Meng Lu, et al. Front Pharmacol. 2022;13:1008222. PMC9512245, F2
Pathway figure: Salvia miltiorrhiza in cancer: Potential role in regulating MicroRNAs and epigenetic enzymes
